PF-07899895
Type: synthetic organic

Targets:
1. salt inducible kinase 1 [SIK1] (inhibitor, inhibition; pIC50 8.9; human)
2. salt inducible kinase 2 [SIK2] (inhibitor, inhibition; pIC50 9.1; human)
3. SIK family kinase 3 [SIK3] (inhibitor, inhibition; pIC50 8.7; human)